Pathway: GMP biosynthesis via salvage pathway
Organism: Streptococcus agalactiae serotype III (strain NEM316)

Class: Purine metabolism

Sub-pathway: GMP from guanine
Step 1 of 1: Hypoxanthine-guanine phosphoribosyltransferase, gene hpt (gbs0014), UniProt Q8E7Y1, EC 2.4.2.8
  hypoxanthine + 5-phospho-alpha-D-ribose 1-diphosphate => IMP + diphosphate [RHEA:17973]
  guanine + 5-phospho-alpha-D-ribose 1-diphosphate => GMP + diphosphate [RHEA:25424]
  Cofactors: Mg(2+)
  Location: Cytoplasm
  Function: Purine salvage pathway enzyme that catalyzes the transfer of the ribosyl-5-phosphate group from 5-phospho-alpha-D-ribose 1-diphosphate (PRPP) to the N9 position of the 6-oxopurines hypoxanthine and guanine to form the corresponding ribonucleotides IMP (inosine 5'-monophosphate) and GMP (guanosine 5'-monophosphate), with the release of PPi.
  Evidence for the pathway: by similarity
